# ADAMTSL4-AS1
Organism: Homo sapiens
Identifier: Q5T5F5
Protein name: Uncharacterized protein ADAMTSL4-AS1

Regulation collected from pathway and interaction resources:
AR (Androgen receptor) regulates transcription of ADAMTSL4-AS1 [HTRIdb; PMID 20610535]
FOXP3 (Forkhead box protein P3) regulates transcription of ADAMTSL4-AS1 [HTRIdb; PMID 20554955]
Small molecules without a cited paper, each acts on ADAMTSL4-AS1: 148124, 5284616, 5352062 [CancerDrugsDB]